TRAF2 (TNF receptor-associated factor 2)
Signalling relations curated in SPIKE. Organism: Homo sapiens.

Member of: DISC (complex); IRE1-TRAF2 (complex); TNF-alpha induced complex I (complex); TRAFs (family)
Upstream: BIRC2 inhibits (-) TRAF2 by ubiquitination [Li 2002, PMID 11907583]
Upstream: MAP3K14 activates (+) TRAF2 by physical interaction [Song 1997, PMID 9275204]
Upstream: NFkB activates (+) TRAF2 by transcription regulation [wang cy 1998, PMID 9733516]
Upstream: CASP2 activates (+) TRAF2 by physical interaction [Lamkanfi 2005, PMID 15590671]
Upstream: CD40 activates (+) TRAF2 by physical interaction [Munroe 2004, PMID 15485859]
Upstream: CYLD inhibits (-) TRAF2 by deubiqitination [Kovalenko 2003, PMID 12917691]
Upstream: UBE2N activates (+) TRAF2 by ubiquitination [Blackwell 2009, PMID 18981220]
Upstream: TRAF2 regulates (effect not stated) TRAF2 by ubiquitination [Blackwell 2009, PMID 18981220]
Upstream: TNFRSF1B activates (+) TRAF2 by physical interaction [Bradley 2008, PMID 18161752]
Upstream: TRADD activates (+) TRAF2 by physical interaction [Takeuchi 1996, PMID 8702708] [Park 2000, PMID 10892748] [Hsu 1996, PMID 8565075]
Downstream: TRAF2 regulates (effect not stated) RIPK3 by physical interaction [Yu 1999, PMID 10339433]
Downstream: TRAF2 activates (+) MAP3K5 by physical interaction [Liu 2000, PMID 10688666] [Fujino 2007, PMID 17724081] [Hoeflich 1999, PMID 10523862]
Downstream: TRAF2 activates (+) IKK by physical interaction, acting on IKBKB [Devin 2000, PMID 10795740]
Downstream: TRAF2 activates (+) RIPK1 by ubiquitination [Hsu 1996, PMID 8612133] [Blackwell 2009, PMID 18981220] [Takeuchi 1996, PMID 8702708]
Downstream: TRAF2 activates (+) MAP3K7 by ubiquitination [Fan 2010, PMID 20038579]
Downstream: TRAF2 activates (+) BIRC3 by physical interaction [Blackwell 2009, PMID 18981220]
Downstream: TRAF2 regulates (effect not stated) TRAF2 by ubiquitination [Blackwell 2009, PMID 18981220]
Downstream: TRAF2 activates (+) BIRC2 by physical interaction [Blackwell 2009, PMID 18981220]
Interacts with: UBXN11 (Y2H) [PMID 16189514, 17145710]; BIRC3 (IP) [PMID 16282325, 16713569]; NUDT18 (Y2H) [PMID 16189514, 17145710]; CAV1 (IP) [PMID 11112773, 16713569]; USP2 (IP) [PMID 16189514, 16713569]; TUBB [PMID 14743216]; TNFRSF19 (IP) [PMID 10809768, 16713569]; TNFRSF12A (IP) [PMID 16713569]; MYLK2 (Y2H) [PMID 14743216, 17145710]; BAHD1 (IP) [PMID 16189514, 16713569]; HNRNPU [PMID 14743216]; GSTP1 (Y2H) [PMID 16636664, 17145710]; RIBC2 (IP) [PMID 16189514, 16713569]; HIVEP3 (IP) [PMID 16713569]; RGS14 (IP) [PMID 16189514, 16713569]; FBXO28 (IP) [PMID 16189514, 16713569]; CD27 (IP) [PMID 9692890, 16713569]; IKBKE (Y2H) [PMID 14743216, 17145710]; TAB2 [PMID 14633987]; UBQLN4 (IP) [PMID 16713569]; ELOA2 (IP) [PMID 16189514, 16713569]; MAP4K2 (IP) [PMID 16713569]; HSPA1A (Y2H) [PMID 14743216, 17145710]; BANP (IP) [PMID 16189514, 16713569]; QARS1 (IP) [PMID 16189514, 16713569]
Interacts with: EEF1A2 (Y2H) [PMID 14743216, 17145710]; TDP2 (IP) [PMID 16713569]; HINFP (Y2H) [PMID 16189514, 17145710]; BCL10 (IP) [PMID 16713569]; RIPK1 (IP) [PMID 8612133, 16713569]; APPL1 (Y2H) [PMID 16189514]; APEX2 (IP) [PMID 16189514, 16713569]; FAM107A (Y2H) [PMID 16189514, 17145710]; KARS1 [PMID 14743216]; FLNA (IP) [PMID 16713569]; APIP (Y2H) [PMID 14743216, 17145710]; HSP70 [PMID 19243468]; PSMF1 (IP) [PMID 16189514, 16713569]; SIGLEC7 (Y2H) [PMID 8069916]; PEG3 [PMID 9500555]; TIFA (Y2H) [PMID 11798190, 16189514]; CAD (Y2H) [PMID 14743216, 17145710]; AFF4 (Y2H) [PMID 16189514, 17145710]; HSPA9 (Y2H) [PMID 14743216, 17145710]; TRPC4AP (IP) [PMID 16713569, 16876162]; TRIM37 (IP) [PMID 16713569]; TAOK3 (IP) [PMID 16713569]; TCEANC (Y2H) [PMID 16189514]; TNFRSF17 (IP) [PMID 16713569]; KRT16 [PMID 14743216]
Interacts with: TUBA3C (Y2H) [PMID 14743216, 17145710]; ZNF646 (IP) [PMID 16189514, 16713569]; BIRC2 (IP) [PMID 16189514, 16713569]; ITPK1 (IP) [PMID 16189514, 16713569]; BAG2 (Y2H) [PMID 14743216, 17145710]; TNFRSF1B (IP) [PMID 7544915, 8069916, 14743216, 16713569]; TRAF3 [PMID 12005438]; TRAF2 (Y2H) [PMID 8069916, 14743216]; TRAF2 (Y2H) [PMID 8069916, 14743216]; TRAF6 (IP) [PMID 16189514, 16713569]; MAP4K5 (IP) [PMID 16713569]; TRPT1 (Y2H) [PMID 16189514]; RPS27A [PMID 14743216]; SPHK1 (IP) [PMID 16713569]; ZMYND11 (IP) [PMID 20138174]; CALCOCO2 (Y2H) [PMID 16189514, 17145710]; MAP3K8 (IP) [PMID 16713569]; TNFRSF8 (IP) [PMID 16713569]; TUBB4A (IP) [PMID 14743216]; RAD23A (IP) [PMID 16189514, 16713569]; LNX1 (IP) [PMID 16189514, 16713569]; HSPA1L (Y2H) [PMID 14743216, 17145710]; FATE1 (IP) [PMID 16189514, 16713569]; TNFRSF13B (IP) [PMID 16713569]; TNFAIP3 (IP) [PMID 10755617, 16713569]
Interacts with: FAM120B (IP) [PMID 16189514, 16713569]; CDKN1B (IP) [PMID 16189514, 16713569]; TRADD (IP) [PMID 8565075, 12517920, 16713569]; IPO5 [PMID 14743216]; TANK (IP) [PMID 10581243, 14743216, 16713569]; NECAP2 (Y2H) [PMID 16189514, 17145710]; MALT1 (IP) [PMID 16713569]; STUB1 [PMID 14743216]; SPRY2 (IP) [PMID 16713569]; CCDC33 (Y2H) [PMID 16189514, 17145710]; ABLIM1 (IP) [PMID 16189514, 16713569]; TNFRSF1A (IP) [PMID 7544915, 16713569]; NGFR (IP) [PMID 16713569]; CD40 (IP) [PMID 15485859, 16713569, 17353931]; ACTG1 [PMID 14743216]; TCEA2 (IP) [PMID 16189514, 16713569]; ZC3H12A (Y2H) [PMID 16189514]; BEX3 (IP) [PMID 16713569]; CASP8 (Y2H) [PMID 17145710]; MAP3K5 (IP) [PMID 16636664, 16713569]; CALM3 (IP) [PMID 14743216]; CFLAR (IP) [PMID 16713569]; SOX30 (IP) [PMID 16189514, 16713569]; YJU2B (Y2H) [PMID 16189514]; RIPK2 (IP) [PMID 9705938, 16713569]
Interacts with: THAP7 (IP) [PMID 16189514, 16713569]; RUVBL1 (Y2H) [PMID 14743216, 17145710]; HSP90AB1 [PMID 14743216]; HSPA5 (Y2H) [PMID 14743216, 17145710]; SNAP91 [PMID 14743216]; CHUK (IP) [PMID 16713569]; RIPK3 (IP) [PMID 16713569]; CIB1 (Y2H) [PMID 16189514]; TNF (Y2H) [PMID 17145710]; CYLD [PMID 12917691]; TNFSF9 (IP) [PMID 16713569]; LTBR (IP) [PMID 16713569]; RPL23 (Y2H) [PMID 14743216, 17145710]; HNRNPM [PMID 14743216]; TNFRSF9 (IP) [PMID 16713569]; MAP3K14 (IP) [PMID 10755617, 16713569]; CLTC (Y2H) [PMID 14743216, 17145710]; NAP1L1 (Y2H) [PMID 14743216, 17145710]; NT5DC2 (IP) [PMID 14743216]; TAB3 [PMID 14633987]; IPO11 (IP) [PMID 16189514, 16713569]; UBE2Z (Y2H) [PMID 19690564]; CDCA3 (IP) [PMID 16189514, 16713569]; MAP3K7 (Y2H) [PMID 12547194, 14743216, 17145710]; CHMP2B (IP) [PMID 16189514, 16713569]
Interacts with: AASDHPPT (IP) [PMID 16189514, 16713569]; MTOR (Y2H) [PMID 14743216, 17145710]; TRAF3IP2 (IP) [PMID 16189514, 16713569]; ATXN1 (IP) [PMID 16713569]; TRAF1 (IP) [PMID 8069916, 14743216, 16713569]; TRIM31 (IP) [PMID 16189514, 16713569]; KIAA0408 (IP) [PMID 16189514, 16713569]; EXOC3-AS1 (Y2H) [PMID 16189514]; ZBTB43 (IP) [PMID 16189514, 16713569]; TNFRSF4 (IP) [PMID 16713569]; SIAH2 (IP) [PMID 16713569]; IL15RA (IP) [PMID 16713569]; DLGAP5 (IP) [PMID 16189514, 16713569]; SPATA2 (IP) [PMID 16189514, 16713569]; FBF1 (Y2H) [PMID 16189514]; RFX3 (IP) [PMID 16189514, 16713569]; PARP1 (Y2H) [PMID 14743216, 17145710]; SETD5 (Y2H) [PMID 16189514, 17145710]; SPG21 (IP) [PMID 16189514, 16713569]; HSPA8 (Y2H) [PMID 14743216, 17145710]; DVL2 (IP) [PMID 16189514, 16713569]; LARS1 [PMID 14743216]; MAPK9 (IP) [PMID 16713569]; TBK1 (Y2H) [PMID 14743216, 17145710]; TNFRSF11A (IP) [PMID 10075662, 16713569]
Interacts with: ACTB (Y2H) [PMID 17145710]; LZTS2 (IP) [PMID 16189514, 16713569]; HSP90AA1 (Y2H) [PMID 14743216, 17145710]; HSPA4 (Y2H) [PMID 14743216, 17145710]; PIN1 (IP) [PMID 16189514, 16713569]; IKBKB (IP) [PMID 16713569]; TNFRSF18 (IP) [PMID 16713569]; USP53 (IP) [PMID 16189514, 16713569]; SLC25A5 (Y2H) [PMID 14743216, 17145710]; ZFAND6 (IP) [PMID 16189514, 16713569]; DTNB (IP) [PMID 16189514, 16713569]; USP7 (IP) [PMID 16713569]; TAB1 (Y2H) [PMID 14743216, 17145710]; SOX9 (IP) [PMID 16713569]; PFKL (IP) [PMID 14743216]; CRY1 (IP) [PMID 16189514, 16713569]; FXR2 (IP) [PMID 16189514, 16713569]; RUVBL2 (Y2H) [PMID 14743216, 17145710]; NIF3L1 (IP) [PMID 16189514, 16713569]; IRF4 (IP) [PMID 16713569]; OPTN [PMID 14743216]; KANSL1 (Y2H) [PMID 16189514]; ERN1 (IP) [PMID 16713569]; TNFSF4 (IP) [PMID 16713569]; UBC (IP) [PMID 14743216]
Interacts with: TNFRSF14 (IP) [PMID 9153189, 16713569]; CASP8AP2 (IP) [PMID 16713569]; ZBTB16 (IP) [PMID 16189514, 16713569]; DNAJA1 (Y2H) [PMID 14743216, 17145710]; ZNF205 (IP) [PMID 16189514, 16713569]; PWWP3A (Y2H) [PMID 16189514]; GORASP2 (IP) [PMID 16189514, 16713569]; MAP3K1 (Y2H) [PMID 10755617, 16636664, 17145710]; ZBTB25 (IP) [PMID 16189514, 16713569]; NRIP1 (IP) [PMID 16189514, 16713569]